Participants:
- (2E,11Z,14Z,17Z,20Z,23Z)-hexacosahexaenoyl-CoA [(2E,11Z,14Z,17Z,20Z,23Z)-hexacosahexaenoyl-CoA(4−)]: CHEBI:76467; formula C47H70N7O17P3S, charge -4; SMILES CC/C=C\C/C=C\C/C=C\C/C=C\C/C=C\CCCCCCC/C=C/C(=O)SCCNC(=O)CCNC(=O)[C@H](O)C(C)(C)COP(=O)([O-])OP(=O)([O-])OC[C@H]1O[C@@H](n2cnc3c(N)ncnc32)[C@H](O)[C@@H]1OP(=O)([O-])[O-]
- NADPH [NADPH(4−)]: CHEBI:57783; formula C21H26N7O17P3, charge -4; SMILES NC(=O)C1=CN([C@@H]2O[C@H](COP(=O)([O-])OP(=O)([O-])OC[C@H]3O[C@@H](n4cnc5c(N)ncnc54)[C@H](OP(=O)([O-])[O-])[C@@H]3O)[C@@H](O)[C@H]2O)C=CC1
- H(+) [hydron]: CHEBI:15378; formula H, charge 1; SMILES [H+]
- (11Z,14Z,17Z,20Z,23Z)-hexacosapentaenoyl-CoA [(11Z,14Z,17Z,20Z,23Z)-hexacosapentaenoyl-CoA(4−)]: CHEBI:74229; formula C47H72N7O17P3S, charge -4; SMILES CC/C=C\C/C=C\C/C=C\C/C=C\C/C=C\CCCCCCCCCC(=O)SCCNC(=O)CCNC(=O)[C@H](O)C(C)(C)COP(=O)([O-])OP(=O)([O-])OC[C@H]1O[C@@H](n2cnc3c(N)ncnc32)[C@H](O)[C@@H]1OP(=O)([O-])[O-]
- NADP(+) [NADP(3−)]: CHEBI:58349; formula C21H25N7O17P3, charge -3; SMILES NC(=O)c1ccc[n+]([C@@H]2O[C@H](COP(=O)([O-])OP(=O)([O-])OC[C@H]3O[C@@H](n4cnc5c(N)ncnc54)[C@H](OP(=O)([O-])[O-])[C@@H]3O)[C@@H](O)[C@H]2O)c1
Reaction SMILES (left to right): CC/C=C\C/C=C\C/C=C\C/C=C\C/C=C\CCCCCCC/C=C/C(=O)SCCNC(=O)CCNC(=O)[C@H](O)C(C)(C)COP(=O)([O-])OP(=O)([O-])OC[C@H]1O[C@@H](N2C=NC3=C2N=CN=C3N)[C@H](O)[C@@H]1OP(=O)([O-])[O-].NC(=O)C1=CN([C@@H]2O[C@H](COP(=O)([O-])OP(=O)([O-])OC[C@H]3O[C@@H](N4C=NC5=C4N=CN=C5N)[C@H](OP(=O)([O-])[O-])[C@@H]3O)[C@@H](O)[C@H]2O)C=CC1.[H+]>>CC/C=C\C/C=C\C/C=C\C/C=C\C/C=C\CCCCCCCCCC(=O)SCCNC(=O)CCNC(=O)[C@H](O)C(C)(C)COP(=O)([O-])OP(=O)([O-])OC[C@H]1O[C@@H](N2C=NC3=C2N=CN=C3N)[C@H](O)[C@@H]1OP(=O)([O-])[O-].NC(=O)C1=CC=C[N+]([C@@H]2O[C@H](COP(=O)([O-])OP(=O)([O-])OC[C@H]3O[C@@H](N4C=NC5=C4N=CN=C5N)[C@H](OP(=O)([O-])[O-])[C@@H]3O)[C@@H](O)[C@H]2O)=C1
Status: approved, chemically balanced.

Literature: PMID:12482854

These participants make up RHEA:39491: (2E,11Z,14Z,17Z,20Z,23Z)-hexacosahexaenoyl-CoA + NADPH + H(+) = (11Z,14Z,17Z,20Z,23Z)-hexacosapentaenoyl-CoA + NADP(+)
Gene Ontology function: GO:0019166 trans-2-enoyl-CoA reductase (NADPH) activity
Specific form of: a very-long-chain 2,3-saturated fatty acyl-CoA + NADP(+) = a very-long-chain (2E)-enoyl-CoA + NADPH + H(+) (RHEA:14473)
